CREG1 (Homo sapiens): relations recorded in Comparative Toxicogenomics Database
Pathway Commons computed the links between genes from records about chemicals. Many just mean that two genes share a chemical or a treatment in the cited papers.

CREG1 has its expression controlled by NOG [PMID 27188386]; TGFB1 [PMID 30165855].
CREG1 is affected by 17beta-estradiol [PMID 20660070, 30165855]; CGP 52608 [PMID 28238834]; Lactic Acid [PMID 30851411]; N(alpha)-methyl-L-tryptophan [PMID 31054353]; N-methyl-4-phenylpyridinium [PMID 24810058, 28801915]; all-trans-retinoic acid [PMID 15498508, 17218384, 33167477]; antimycin A [PMID 33512557]; atrazine [PMID 22378314]; benzo[a]pyrene [PMID 19770486, 27901495, 31255691]; benzo[a]pyrene diol epoxide I [PMID 20382639]; bis(2-chloroethyl) sulfide [PMID 33491125]; bisphenol A [PMID 25181051, 29275510, 30903817, 32145629, 32156529, 34585602]; butan-1-ol [PMID 29432896]; cadmium atom [PMID 23256528, 24376830]; cyclosporin A [PMID 25562108]; dibenzo[a,l]pyrene [PMID 31255691]; dicrotophos [PMID 28302478]; dorsomorphin [PMID 27188386]; doxorubicin [PMID 29803840]; entinostat [PMID 27188386]; ethanol [PMID 29432896]; fenpyroximate [PMID 33512557]; mercury dibromide [PMID 26272509, 27188386]; phenylmercury acetate [PMID 26272509, 27188386]; progesterone [PMID 20660070].
CREG1 is affected by sulforaphane [PMID 31838189]; tamibarotene [PMID 15498508]; temozolomide [PMID 31758290]; thifluzamide [PMID 33512557]; valproic acid [PMID 19101580, 21427059, 23179753, 24383497, 24935251, 25979313 and 3 more]; vorinostat [PMID 27188386].
CREG1 is in a complex with RORA.